Organism: Histophilus somni (strain 129Pt) (Haemophilus somnus)

Member: Glycerol-3-phosphate acyltransferase, gene plsY (HS_1297), UniProt Q0I4T6, EC 2.3.1.275
  an acyl phosphate + sn-glycerol 3-phosphate = a 1-acyl-sn-glycero-3-phosphate + phosphate [RHEA:34075]
  Location: Cell inner membrane; Multi-pass membrane protein
  Function: Catalyzes the transfer of an acyl group from acyl-phosphate (acyl-PO(4)) to glycerol-3-phosphate (G3P) to form lysophosphatidic acid (LPA). This enzyme utilizes acyl-phosphate as fatty acyl donor, but not acyl-CoA or acyl-ACP.
  Evidence for the pathway: by sequence model

Pathway: phospholipid metabolism (lipid metabolism) in Histophilus somni (strain 129Pt) (Haemophilus somnus).
